Pathway figure: IL-8/IL-8R axis
Paper: Epithelial-mesenchymal transition in cancer: Role of the IL-8/IL-8R axis. Zhiwei Zhao, et al. Oncol Lett. 2017 Jun;13(6):4577-4584. PMC5453110, F1
Candidate Homo sapiens genes, from OCR of the figure and alias matching: CTNNB1, SYK, SRC, CXCR2, CXCR1, PTEN, ZEB1, ATF2

Caption: IL-8/IL-8R axis. IL-8 is able to induce EMT and promote tumor progression. There are important associations between IL-8/IL-8R and EMT in cancer patients. The IL-8/IL-8R signaling pathway is able to induce IL-8 overexpression, which is closely correlated with poor prognosis. ATF-2, activating transcription factor-2; CXCR1/2, IL-8 receptor type 1/2; EMT, epithelial-mesenchymal transition; ERK, extracellular signal-regulated kinase; IL, interleukin; NF-κB, nuclear factor-κB; JNK, Jun N-terminal kinase; MMP, matrix metalloprotease; PI3K, phosphatidyl inositol 3-kinase; PTEN, phosphatase and tensin homolog; Syk, spleen associated tyrosine kinase; TGFβ, transforming growth factor β; VEGFR, vascular endothelial growth factor receptor; ZEB1, zinc finger e-box binding homeobox 1.
